Gene expressions in the glycerolipid metabolism pathway (Ko00561) in response to Bgt infection
Glycerol-Induced Powdery Mildew Resistance in Wheat by Regulating Plant Fatty Acid Metabolism, Plant Hormones Cross-Talk, and Pathogenesis-Related Genes. Yinghui Li, et al. Int J Mol Sci. 2020 Jan;21(2):673. PMC7013599, F3

Gene expressions in the glycerolipid metabolism pathway (Ko00561) in response to Bgt infection. The red color indicates gene expression induction in H24 group; the green color indicates gene expression reduction in H24 group; the blue color indicates that the expression patterns of some annotated genes were induced and some homologous genes were reduced in H24 group.
